Disease: Cloacal exstrophy
KEGG disease H01856
Also called: Vesicointestinal fissure
Category: Congenital malformation

Cloacal exstrophy is an extremely rare congenital complex deformity that is associated with anterior abdominal wall defects, reflex and exposure of the cloaca (uninterrupted ureter and bowel), aproctia, a widely separated pubic bone, and defects or dysplasia of external genital organs. Cloacal exstrophy is thought to be related to abnormal development of the cloacal membrane, a transitory structure composed of endoderm and ectoderm that overlies the embryonic cloaca. The result is primarily an abdominal wall defect with failed closure of the lower urinary tract. Cloacal exstrophy has also been referred to as the OEIS complex (omphalocele, exstrophy, imperforate anus and spinal defect), and other malformations of the urogenital, gastrointestinal, skeletal and neurospinal axis frequently coexist.

[Classification]
- Human diseases in ICD-11 classification > 20 Developmental anomalies > Structural developmental anomalies primarily affecting one body system > Structural developmental anomalies of the digestive tract > LB17  Structural developmental anomalies of anal canal

[Cross-references]
- ICD-11: LB17.3
- MeSH: D000099061
- OMIM: 258040

[References]
- Makiguchi T et al. Squamous cell carcinoma arising from abdominal wall defect lesion complicated with cloacal exstrophy. Plast Reconstr Surg Glob Open 3:e315 (2015) doi:10.1097/GOX.0000000000000286
- Woo LL et al. Cloacal exstrophy: a comprehensive review of an uncommon problem. J Pediatr Urol 6:102-11 (2010) doi:10.1016/j.jpurol.2009.09.011
